# Phr regulon

Organism: Methanosarcina mazei Goe1
Source: RegPrecise 3
Regulator type: Transcription factor
Regulation mode: repressor
Size: 4 genes in 1 operons
Method: comparative genomics reconstruction; positions are relative to the first gene's start codon

Regulated operons:
Operon phr-vat-hsp20-hsp20
  Site: ACCGCTAACTAATGGTTACTAAC at -299 (score 5.7)
  phr (MM1257): Heat shock response regulator Phr, ArsR family
  vat (MM1256): ATPase, AAA+ family
  hsp20 (MM1255): Small heat shock protein 20
  hsp20 (MM1254): Small heat shock protein 20

Biological process: Heat shock response
Regulator family: ArsR
Regulator locus tag: MM1257
Regulog: Phr - Methanosarcinales
